Regulon: Fur regulon
Species: Erythrobacter litoralis HTCC2594
Database: RegPrecise 3
Biological process: Iron homeostasis
Effector: Iron ion, (Fe2+)
Regulator family: FUR
Regulator locus tag: ELI_08485
Regulog: Fur - Sphingomonadales
Regulator type: Transcription factor
Regulation mode: repressor (activator)
Size: 11 genes in 7 operons
Method: comparative genomics reconstruction; positions are relative to the first gene's start codon

Regulated operons:
- omp1. Sites: ATTGCGACTTATTCTCAAT at -64 (score 5.5); ATCGAGAATCGTTCGCAAG at -30 (score 4.7). Genes: omp1 (ELI_00385): TonB-dependent siderophore receptor.
- omp10. Site: ATTGCGAATACGTCTCAAT at -60 (score 4.9). Genes: omp10 (ELI_04405): TonB-dependent siderophore receptor.
- ELI_08285. Site: GTTGCAACTCATTCTCATT at -127 (score 5). Genes: ELI_08285: Hypothetical protein.
- hemA-ELI_04780-ELI_04775. Site: GATGCGAATCATTCGCAAA at -70 (score 5.7). Genes: hemA (ELI_04785): 5-aminolevulinate synthase (EC 2.3.1.37); ELI_04780: Hypothetical protein; ELI_04775: Putative nitroreductase.
- bfd-bfr. Sites: ATTGAGAACTGTTCGCATA at -59 (score 5.3); CTTGCGAATCACTCGCAGG at -32 (score 4.6). Genes: bfd (ELI_01070): Bacterioferritin-associated ferredoxin; bfr (ELI_01075): Bacterioferritin.
- feoA-feoB. Site: ATTGAGAATGAGTTGCAAT at -47 (score 5.3). Genes: feoA (ELI_00185): Ferrous iron transport protein A; feoB (ELI_00190): Ferrous iron transport protein B.
- mdh. Site: ATTGCGAACTATTTGCATA at -177 (score 5.4). Genes: mdh (ELI_07980): Malate dehydrogenase (EC 1.1.1.37).
